CALCRL-RAMP1 complex
Homo sapiens, CORUM

The results demonstrate that RAMP2 and RAMP3 and not only RAMP1 can promote the full maturation of CRLR, leading to its terminal glycosylation, and only the fully processed receptors were found to bind AM (adrenomedullin) and CGRP (calcitonin gene-related peptide) (PMID: 11387328). When RAMP1 is expressed with CRLR, it is targeted to the cell surface as a heterodimer. CGRP (calcitonin gene-related peptide) binding and receptor activation lead to the phosphorylation of CRLR and the internalization of the receptor as a stable complex (PMID: 11535606).

Synonyms: CRLR-RAMP1 complex
Functions: plasma membrane; G protein-coupled receptor signaling pathway
Drugs: Calcitonin gene-related peptide (CGRP) is involved in migraine pathophysiology. CGRP can signal through two receptors. The canonical CGRP receptor comprises the calcitonin receptor-like receptor and receptor activity-modifying protein 1 (RAMP1); the AMY1 receptor comprises the calcitonin receptor with RAMP1. Drugs that reduce CGRP activity, such as receptor antagonists, are approved for the treatment and prevention of migraine. Erenumab antagonised both the CGRP and AMY1 receptors with an 20-120-fold preference for the CGRP receptor, depending on the cells, agonist, analytical approach and/or assay format. Erenumab antagonised both forms of CGRP equally, and appeared to act as a competitive reversible antagonist at both receptors (PMID: 37580864). The FDA approved ubrogepant and rimegepant as oral drugs to treat migraines by targeting the calcitonin-gene related peptide receptor (CGRPR). Ubrogepant and Rimegepant are CGRPR antagonists (PMID: 34184869). Orally administered next-generation small molecule calcitonin-gene related peptide receptor antagonists have been shown to have safety and efficacy in acute treatment (ubrogepant and rimegepant) and prevention (atogepant) of migraine, giving additional CGRP-based therapeutic options for migraine patients (PMID: 31020659). A significant trigger in migraine pathophysiology is calcitonin gene-related peptide (CGRP). Several drugs, such as gepants and monoclonal antibodies (MABs) targeting CGRP or its receptor, have been developed to antagonize CGRP signaling. Zavegepant (Zavzpret), a CGRP receptor antagonist, has been approved by the FDA for the acute treatment of migraine (PMID: 38333255).
Cell line: HEK 293T cells
Purification: coimmunoprecipitation
Reference: PMID 11387328

Subunits (2):
- CALCRL (calcitonin receptor like receptor): Calcitonin gene-related peptide type 1 receptor
- RAMP1 (receptor activity modifying protein 1): Receptor activity-modifying protein 1
